MNXR148651: 2'-deoxyribonucleoside triphosphate:oxydized-thioredoxin 2'-oxidoreductase

Reaction: Ribonucleoside triphosphate + Thioredoxin = Thioredoxin disulfide + a 2'-deoxyribonucleoside 5'-triphosphate + H2O
Not balanced or not checked.
Compounds:
- Ribonucleoside triphosphate (MNXM729017; keggC:C03802), C5H12O13P3*, charge 0, SMILES [*][C@@H]1O[C@H](COP(=O)(O)OP(=O)(O)OP(=O)(O)O)[C@@H](O)[C@H]1O
- Thioredoxin (MNXM741334; keggC:C00342), C10H14N4O4S2*4, charge 0, SMILES [*]N[C@@H](CS)C(=O)N[C@@H]([*])C(=O)N[C@@H]([*])C(=O)N[C@@H](CS)C([*])=O
- Thioredoxin disulfide (MNXM729077; keggC:C00343), C10H12N4O4S2*4, charge 0, SMILES [*]N[C@H]1CSSC[C@@H](C([*])=O)NC(=O)[C@H]([*])NC(=O)[C@H]([*])NC1=O
- a 2'-deoxyribonucleoside 5'-triphosphate (MNXM96330; chebi:61560), C5H8O12P3*, charge -4, SMILES [*][C@H]1C[C@H](O)[C@@H](COP(=O)([O-])OP(=O)([O-])OP(=O)([O-])[O-])O1
- H2O (WATER; mnx:WATER), H2O, charge 0, SMILES [H]O[H]
EC numbers: 1.17.4.2 (ribonucleoside-triphosphate reductase (thioredoxin))

The same reaction in each source database:
- KEGG R04315 (2'-deoxyribonucleoside triphosphate:oxydized-thioredoxin 2'-oxidoreductase): Deoxynucleoside triphosphate + Thioredoxin disulfide + H2O <=> Ribonucleoside triphosphate + Thioredoxin
